Pathway figure: Metabolic pathway of xylose in O
Paper: Peroxisomes and peroxisomal transketolase and transaldolase enzymes are essential for xylose alcoholic fermentation by the methylotrophic thermotolerant yeast, Ogataea (Hansenula) polymorpha. Olena O. Kurylenko, et al. Biotechnol Biofuels. 2018;11:197. PMC6052537, F1
Text mining of the figure suggests these Homo sapiens genes: ADH1C, ADH4, ADH7, FBP1, RASA1, PRG4, ADH1B, ADH5, TAL1, TAL2, ADHFE1, ADH1A, ADH6

Caption: The metabolic pathway of xylose in O. polymorpha. X5P, xylulose 5-phosphate; R5, ribose 5-phosphate; RI5P, ribulose 5-phosphate; GAP, glyceraldehyde 3-phosphate; S7P, sedoheptulose 7-phosphate; Fr6P, fructose 6-phosphate; Er4P, erythrose 4-phosphate; FBP, fructose 1,6-bisphosphate; Genes: XYL1, xylose reductase; XYL2, xylitol dehydrogenase; XYL3, xylulokinase; RPE1, ribulose 5-phosphate epimerase; RKI1, ribose 5-phosphate isomerase; TKL1, transketolase; TAL1, translaldolase; DAS1, dihydroxyacetone synthase (peroxisomal transketolase); TAL2, peroxisomal transaldolase; PDC1, pyruvate decarboxylase; ADH1, alcohol dehydrogenase
